Pathway figure: Epigenetic regulation of high glucose-induced proinflammatory cytokine productionin monocytes by curcumin
Paper: Epigenetic regulation of high glucose-induced proinflammatory cytokine productionin monocytes by curcumin. Jung-Mi Yun, et al. J Nutr Biochem. ;22(5):450-458. PMC3010508, F8
Text mining of the figure suggests these Homo sapiens genes: HDAC2, IL6, TNF, EP300, NFKB1

Caption: High glucose activates the NF-κB signaling pathway leading to pro-inflammatory gene expression. Curcumin treatment of HG-induced cells activates the HDACs activity, especially HDAC2, and suppresses HAT activity, especially p300, leading to deacetylation of p65 NF-κB, subsequently suppressing proinflammatory cytokine release.
